Pathway figure: Schematic diagram of Akt/Id2 signaling pathway in the neuron
Paper: Akt1-Inhibitor of DNA binding2 is essential for growth cone formation and axon growth and promotes central nervous system axon regeneration. Hyo Rim Ko, et al. eLife. 2016;5:e20799. PMC5153247, F8
Possible Homo sapiens genes, matched automatically to the figure's text: CDH1, CA3, CAT, ID2
Possible Mus musculus genes, matched automatically to the figure's text: Cdh1, sch, Cat, Id2

Caption: Akt-mediated S14 phosphorylation of Id2 augments its protein stability and growth cone localization, thereby promoting growth cone formation and axon growth in the developing neuron and contributing to axon regeneration in the damaged hippocampal slice culture.DOI: http://dx.doi.org/10.7554/eLife.20799.020
